FeS-Proteins-Reduced (cpd27064) in ModelSEED biochemistry

Synonyms: a reduced FeS-protein; a reduced iron-sulfur protein

MetaCyc FeS-Proteins-Reduced

Formed in:
- FeS-Proteins + Red-FADH2-Flavoproteins <=> 2 H+ + FeS-Proteins-Reduced + Ox-FAD-Flavoproteins (rxn19687)
- FeS-Proteins + Red-FMNH2-Flavoproteins <=> 2 H+ + FeS-Proteins-Reduced + Ox-FMN-Flavoproteins (rxn19709)
- 2 e- + FeS-Proteins <=> FeS-Proteins-Reduced (rxn20771)
- Red-FADH2-Flavoproteins + FeS-Proteins-Oxidized <=> 2 H+ + FeS-Proteins-Reduced + Ox-FAD-Flavoproteins (rxn45730)
Consumed in:
- FeS-Proteins-Reduced + Ox-Demethylmenaquinone-Oxidoreductases <=> FeS-Proteins + Red-Demethylmenaquinol-Oxidoreductases (rxn27830)
- FeS-Proteins-Reduced + Ox-Ubiquinone-8-Oxidoreductases <=> FeS-Proteins + Red-Ubiquinol-8-Oxidoreductases (rxn27854)
- FeS-Proteins-Reduced + Ox-Menaquinone-8-Oxidoreductases <=> FeS-Proteins + Red-Menaquinol-8-Oxidoreductases (rxn27992)